RFT1, Rft1p (Saccharomyces cerevisiae S288c)
============================================

Lipid-related gene in the LIPID MAPS Proteome Database (LMP007053). Gene ID 852261. UniProt P38206.

Synonyms: -
Function: Involved in N-linked oligosaccharide assembly. Required for the translocation of Man(5)GlcNAc(2)-PP-dolichol from the cytoplasmic side to the lumenal side of the endoplasmic reticulum membrane
Function: Involved in N-linked oligosaccharide assembly. Required for the translocation of Man(5)GlcNAc(2)-PP-dolichol from the cytoplasmic side to the lumenal side of the endoplasmic reticulum membrane. {ECO:0000269 PubMed:11807558}.
Similarity: Belongs to the RFT1 family
Similarity: Belongs to the RFT1 family. {ECO:0000305}.
Subcellular Location: Endoplasmic reticulum membrane {ECO:0000269 PubMed:11807558}; Multi-pass membrane protein {ECO:0000269 PubMed:11807558}.
Subcellular Location: Endoplasmic reticulum membrane ; Multi-pass membrane protein .
Reactome pathways: Asparagine N-linked glycosylation; Biosynthesis of the N-glycan precursor (dolichol lipid-linked oligosaccharide, LLO) and transfer to a nascent protein; Metabolism of proteins; Post-translational protein modification
GO function: lipid transporter activity (IEA)
GO process: carbohydrate transport (IEA); glycolipid translocation (IMP)
GO component: endoplasmic reticulum membrane (IMP); integral component of membrane (IEA)
Domains: RFT1